MYELOID HSF1-Beta-CATENIN AXIS REGULATES NLRP3 INFLAMMASOME ACTIVATION IN MOUSE LIVER ISCHEMIA/REPERFUSION INJURY
THE MYELOID HSF1-β-CATENIN AXIS REGULATES NLRP3 INFLAMMASOME ACTIVATION IN MOUSE LIVER ISCHEMIA/REPERFUSION INJURY. Shi Yue, et al. Hepatology. ;64(5):1683-1698. PMC5074868, F8

This novel signaling pathway is indicated by the solid pink arrow. HSF1 can be induced in IR-stressed livers. HSF1 induction increases β-catenin translocation from the cytoplasm to the nucleus, resulting in enhanced β-catenin transcriptional activity, which inhibits XBP1 activation in response to TLR/TRAF6 stimulation in macrophages. Moreover, suppression of XBP1 activity diminishes NLRP3 functions, leading to reduced caspase-1 activation, and the maturation and secretion of IL-1β in liver IRI.

Automatic matches of the figure's words to Homo sapiens gene names (unchecked): TLR4, MYD88, TRAF6, HSF1, NLRP3, CTNNB1, IL1B
